Development of a novel in vitro insulin resistance model in primary human tenocytes for diabetic tendinopathy research
Development of a novel in vitro insulin resistance model in primary human tenocytes for diabetic tendinopathy research. Hui Yee Tan, et al. PeerJ. 2020;8:e8740. PMC7304430, F12

In brief, the hypothetical pathomechanism starts with the binding of TNF-α to the TNF-α receptor on hTeno which initiates the phosphorylation of TNF receptor-associated factor 2 (TRAF2) and subsequently promotes activation of both c-Jun N-terminal kinase (JNK) pathway and IκB kinase (IKK). In particular, JNK and IKKs are both serine/threonine-specific protein kinase that catalyzes the phosphorylation of serine or threonine residues on target proteins. Activation of JNK is proposed to trigger serine phosphorylation of insulin receptor substrate-1 (IRS-1) instead of tyrosine phosphorylation, thus diminished the downstream pathways, i.e.: inhibits the phosphoinositide 3-kinases (PI3K) pathway and prohibits the translocation of GLUT4 intracellular vesicles to the transmembrane region, and eventually no glucose uptake by GLUT4. The glucose uptake in the cells is barely shuttled by GLUT1 via passive diffusion. On the other hand, IKK phosphorylates IκB, thus activates the NF-κB in cytoplasmic to translocate to the nucleus. The canonical pathway results in the induction of transcription of pro-inflammatory cytokine: interleukin-1 beta (IL-1β), interleukin-6 (IL-6) and TNF-α, thus increases cell death via a cascade of apoptosis signalling. Activation of NF-κB also suggested interfering with the collagen homeostasis. The proposed mechanisms suggest there is a positive feedback loop between TNF-α and NF-κB.

Text mining of the figure suggests these Homo sapiens genes: IRS1, TRADD, TRAF2
